Reaction: NADH (MNXM10) + H(+) (MNXM1) + dimethyl sulfoxide (MNXM745) = dimethyl sulfide (MNXM444) + NAD(+) (MNXM8) + H2O (WATER)
Mass and charge balanced.
Compounds:
- NADH (MNXM10; chebi:57945), C21H27N7O14P2, charge -2, SMILES NC(=O)C1=CN([C@@H]2O[C@H](COP(=O)([O-])OP(=O)([O-])OC[C@H]3O[C@@H](N4C=NC5=C4N=CN=C5N)[C@H](O)[C@@H]3O)[C@@H](O)[C@H]2O)C=CC1
- H(+) (MNXM1; mnx:PROTON), H, charge 1, SMILES [H+]
- dimethyl sulfoxide (MNXM745; chebi:28262), C2H6OS, charge 0, SMILES CS(C)=O
- dimethyl sulfide (MNXM444; chebi:17437), C2H6S, charge 0, SMILES CSC
- NAD(+) (MNXM8; chebi:57540), C21H26N7O14P2, charge -1, SMILES NC(=O)C1=CC=C[N+]([C@@H]2O[C@H](COP(=O)([O-])OP(=O)([O-])OC[C@H]3O[C@@H](N4C=NC5=C4N=CN=C5N)[C@H](O)[C@@H]3O)[C@@H](O)[C@H]2O)=C1
- H2O (WATER; mnx:WATER), H2O, charge 0, SMILES [H]O[H]

The same reaction in each source database:
- BiGG: Dimethyl sulfoxide + H+ + Nicotinamide adenine dinucleotide - reduced = Dimethyl sulfide + H2O H2O + Nicotinamide adenine dinucleotide
- ModelSEED: NADH + H+ + DMSO = H2O + NAD + Methyl sulfide

Names: RXN-9739; RXN-9739.c; RXN-9739.e
EC numbers: 1.6.98.-
Source identifiers: BiGG DMSOR3, ModelSEED rxn25797, ModelSEED rxn25798
MetaNetX MNXR177561
